Reaction: beta-D-apiofuranosyl-(1->6)-D-glucose (MNXM1106905) + dalpatein (MNXM17147) + H(+) (MNXM1) = dalpatein beta-D-apiofuranosyl-(1->6)-beta-D-glucopyranoside (MNXM48723) + H2O (WATER)
Mass and charge balanced.
Compounds:
- beta-D-apiofuranosyl-(1->6)-D-glucose (MNXM1106905; metacycM:CPD-9004), C11H20O10, charge 0, SMILES OC[C@@]1(O)CO[C@@H](OC[C@H]2O[C@@H](O)[C@H](O)[C@@H](O)[C@@H]2O)[C@@H]1O
- dalpatein (MNXM17147; chebi:83856), C18H13O7, charge -1, SMILES COC1=CC2=C(C=C1C1=COC3=CC([O-])=C(OC)C=C3C1=O)OCO2
- H(+) (MNXM1; mnx:PROTON), H, charge 1, SMILES [H+]
- dalpatein beta-D-apiofuranosyl-(1->6)-beta-D-glucopyranoside (MNXM48723; chebi:55467), C29H32O16, charge 0, SMILES COC1=CC2=C(C=C1C1=COC3=CC(O[C@@H]4O[C@H](CO[C@@H]5OC[C@](O)(CO)[C@H]5O)[C@@H](O)[C@H](O)[C@H]4O)=C(OC)C=C3C1=O)OCO2
- H2O (WATER; mnx:WATER), H2O, charge 0, SMILES [H]O[H]

The same reaction in each source database:
- Rhea: dalpatein beta-D-apiofuranosyl-(1->6)-beta-D-glucopyranoside + H2O = dalpatein + beta-D-apiofuranosyl-(1->6)-D-glucopyranose + H(+)

Names: beta-apiosyl-beta-glucosidase
EC numbers: 3.2.1.161 (beta-apiosyl-beta-glucosidase)
Source identifiers: Rhea 43900
MetaNetX MNXR168428
